drosha (ZFIN:ZDB-GENE-070209-23)
GO-CAM causal activity model. Organism: Danio rerio.

Annotated activities:
- drosha acts causally upstream of or within blood vessel morphogenesis [mutant phenotype: PMID 29339534]
- drosha acts causally upstream of or within angiogenesis [mutant phenotype: PMID 29339534]